GSPT2: innate immunity interactions
Curated in InnateDB. Organism: Homo sapiens.

- Ubiquitination reaction involving GSPT2 and UBB (ubiquitination reaction). ubiquitinase assay, T cell, T-lymphocyte cell line, PMID 24816145